Source: MiMeDB, the Microbial Metabolites Database

## Reactions (main precursor => main product)
L-Serine => 3-Dehydrosphinganine; enzyme: Serine palmitoyltransferase 1; found in 1 microbe; source PathBank
L-Cysteine => CoA; enzyme: Palmitoyltransferase pfa3; found in 83 microbes, among them Aspergillus nidulans, Cryptococcus neoformans, Schizosaccharomyces pombe, Saccharomyces cerevisiae, Fusarium graminearum, Ustilago maydis, Aspergillus fumigatus, Candida albicans, Debaryomyces hansenii, Yarrowia lipolytica, Kluyveromyces lactis, Candida glabrata, Eremothecium gossypii, Neurospora crassa, Aspergillus oryzae, Lachancea kluyveri, Naumovozyma castellii, Saccharomyces uvarum, Mortierella alpina; source RHEA

Reaction type: Transfer of a palmitoyl group